N-(oxo-5,6-dihydrophenanthridin-2-yl)-N,N-dimethylacetamide hydrochloride (part 2 of 5)
Mus musculus, Comparative Toxicogenomics Database, MeSH C434926

- [Hydrogen Peroxide co-treated with N-(oxo-5,6-dihydrophenanthridin-2-yl)-N,N-dimethylacetamide hydrochloride] results in increased phosphorylation of GOLGA5 protein (PMID 31494107)
- [Ethanol co-treated with Dietary Fats co-treated with N-(oxo-5,6-dihydrophenanthridin-2-yl)-N,N-dimethylacetamide hydrochloride] results in decreased expression of GPT protein (PMID 27984176)
- N-(oxo-5,6-dihydrophenanthridin-2-yl)-N,N-dimethylacetamide hydrochloride inhibits the reaction [Ethanol results in increased expression of GPT protein] (PMID 27984176)
- [Hydrogen Peroxide co-treated with N-(oxo-5,6-dihydrophenanthridin-2-yl)-N,N-dimethylacetamide hydrochloride] results in increased phosphorylation of GSK3A protein (PMID 31494107)
- N-(oxo-5,6-dihydrophenanthridin-2-yl)-N,N-dimethylacetamide hydrochloride promotes the reaction [Hydrogen Peroxide results in increased phosphorylation of GSK3A protein] (PMID 31494107)
- [Hydrogen Peroxide co-treated with N-(oxo-5,6-dihydrophenanthridin-2-yl)-N,N-dimethylacetamide hydrochloride] results in increased phosphorylation of GTSE1 protein (PMID 31494107)
- [Hydrogen Peroxide co-treated with N-(oxo-5,6-dihydrophenanthridin-2-yl)-N,N-dimethylacetamide hydrochloride] results in increased phosphorylation of H1F3 protein (PMID 31494107)
- [Hydrogen Peroxide co-treated with N-(oxo-5,6-dihydrophenanthridin-2-yl)-N,N-dimethylacetamide hydrochloride] results in increased phosphorylation of H2AX protein (PMID 31494107)
- [Hydrogen Peroxide co-treated with N-(oxo-5,6-dihydrophenanthridin-2-yl)-N,N-dimethylacetamide hydrochloride] results in increased phosphorylation of HDGF protein (PMID 31494107)
- [Hydrogen Peroxide co-treated with N-(oxo-5,6-dihydrophenanthridin-2-yl)-N,N-dimethylacetamide hydrochloride] results in increased phosphorylation of HECTD1 protein (PMID 31494107)
- [Hydrogen Peroxide co-treated with N-(oxo-5,6-dihydrophenanthridin-2-yl)-N,N-dimethylacetamide hydrochloride] results in increased phosphorylation of HELZ protein (PMID 31494107)
- N-(oxo-5,6-dihydrophenanthridin-2-yl)-N,N-dimethylacetamide hydrochloride inhibits the reaction [Hydrogen Peroxide results in increased phosphorylation of HMGN1 protein] (PMID 31494107)
- [Hydrogen Peroxide co-treated with N-(oxo-5,6-dihydrophenanthridin-2-yl)-N,N-dimethylacetamide hydrochloride] results in increased phosphorylation of HMOX1 protein (PMID 31494107)
- N-(oxo-5,6-dihydrophenanthridin-2-yl)-N,N-dimethylacetamide hydrochloride promotes the reaction [Hydrogen Peroxide results in increased phosphorylation of HMOX1 protein] (PMID 31494107)
- [Hydrogen Peroxide co-treated with N-(oxo-5,6-dihydrophenanthridin-2-yl)-N,N-dimethylacetamide hydrochloride] results in increased phosphorylation of HSPBP1 protein (PMID 31494107)
- [Hydrogen Peroxide co-treated with N-(oxo-5,6-dihydrophenanthridin-2-yl)-N,N-dimethylacetamide hydrochloride] results in increased phosphorylation of HTATSF1 protein (PMID 31494107)
- N-(oxo-5,6-dihydrophenanthridin-2-yl)-N,N-dimethylacetamide hydrochloride inhibits the reaction [[Ascorbic Acid co-treated with Dexamethasone co-treated with beta-glycerophosphoric acid] results in increased expression of IBSP mRNA] (PMID 26492236)
- [Ethanol co-treated with Dietary Fats co-treated with N-(oxo-5,6-dihydrophenanthridin-2-yl)-N,N-dimethylacetamide hydrochloride] results in decreased expression of ICAM1 mRNA (PMID 27984176)
- N-(oxo-5,6-dihydrophenanthridin-2-yl)-N,N-dimethylacetamide hydrochloride inhibits the reaction [Ethanol results in increased expression of ICAM1 mRNA] (PMID 27984176)
- N-(oxo-5,6-dihydrophenanthridin-2-yl)-N,N-dimethylacetamide hydrochloride inhibits the reaction [[MBP protein co-treated with Freund's Adjuvant] results in increased expression of ICAM1 mRNA] (PMID 15159442)
- N-(oxo-5,6-dihydrophenanthridin-2-yl)-N,N-dimethylacetamide hydrochloride inhibits the reaction [[Oxygen deficiency co-treated with Blood Glucose deficiency] results in increased expression of ICAM1 mRNA] (PMID 16865091)
- N-(oxo-5,6-dihydrophenanthridin-2-yl)-N,N-dimethylacetamide hydrochloride inhibits the reaction [TNF protein results in increased expression of ICAM1 protein] (PMID 19330446)
- N-(oxo-5,6-dihydrophenanthridin-2-yl)-N,N-dimethylacetamide hydrochloride affects the reaction [[TNF protein co-treated with IFNG protein co-treated with IL1B protein] results in increased expression of PARP14 protein] (PMID 31130919)
- [N-(oxo-5,6-dihydrophenanthridin-2-yl)-N,N-dimethylacetamide hydrochloride co-treated with TNF protein co-treated with IFNG protein co-treated with IL1B protein] results in increased expression of MAPK8 mRNA (PMID 31130919)
- [N-(oxo-5,6-dihydrophenanthridin-2-yl)-N,N-dimethylacetamide hydrochloride co-treated with TNF protein co-treated with IFNG protein co-treated with IL1B protein] results in increased expression of MAPK8 protein (PMID 31130919)
- [N-(oxo-5,6-dihydrophenanthridin-2-yl)-N,N-dimethylacetamide hydrochloride co-treated with TNF protein co-treated with IFNG protein co-treated with IL1B protein] results in increased expression of TRP53 mRNA (PMID 31130919)
- N-(oxo-5,6-dihydrophenanthridin-2-yl)-N,N-dimethylacetamide hydrochloride inhibits the reaction [[Dietary Fats co-treated with Dietary Sucrose] results in increased expression of IFNG mRNA] (PMID 31273855)
- N-(oxo-5,6-dihydrophenanthridin-2-yl)-N,N-dimethylacetamide hydrochloride inhibits the reaction [Ethanol results in increased expression of IFNG mRNA] (PMID 27984176)
- N-(oxo-5,6-dihydrophenanthridin-2-yl)-N,N-dimethylacetamide hydrochloride inhibits the reaction [IFNG protein results in increased expression of TNF protein] (PMID 24476502)
- N-(oxo-5,6-dihydrophenanthridin-2-yl)-N,N-dimethylacetamide hydrochloride inhibits the reaction [[MBP protein co-treated with Freund's Adjuvant] results in increased expression of IFNG mRNA] (PMID 15159442)
- N-(oxo-5,6-dihydrophenanthridin-2-yl)-N,N-dimethylacetamide hydrochloride promotes the reaction [[TNF protein co-treated with IFNG protein co-treated with IL1B protein] results in increased expression of MAPK9 protein] (PMID 31130919)
- N-(oxo-5,6-dihydrophenanthridin-2-yl)-N,N-dimethylacetamide hydrochloride promotes the reaction [[TNF protein co-treated with IFNG protein co-treated with IL1B protein] results in increased expression of TRP53 protein] (PMID 31130919)
- N-(oxo-5,6-dihydrophenanthridin-2-yl)-N,N-dimethylacetamide hydrochloride inhibits the reaction [zinc chloride results in increased expression of IL1A protein] (PMID 18509044)
- [Ethanol co-treated with Dietary Fats co-treated with N-(oxo-5,6-dihydrophenanthridin-2-yl)-N,N-dimethylacetamide hydrochloride] results in decreased expression of IL1B mRNA (PMID 27984176)
- N-(oxo-5,6-dihydrophenanthridin-2-yl)-N,N-dimethylacetamide hydrochloride inhibits the reaction [[Dietary Fats co-treated with Dietary Sucrose] results in increased expression of IL1B mRNA] (PMID 31273855)
- N-(oxo-5,6-dihydrophenanthridin-2-yl)-N,N-dimethylacetamide hydrochloride inhibits the reaction [endotoxin, Escherichia coli results in increased secretion of IL1B protein] (PMID 11766996)
- N-(oxo-5,6-dihydrophenanthridin-2-yl)-N,N-dimethylacetamide hydrochloride inhibits the reaction [Ethanol results in increased expression of IL1B mRNA] (PMID 27984176)
- N-(oxo-5,6-dihydrophenanthridin-2-yl)-N,N-dimethylacetamide hydrochloride inhibits the reaction [zinc chloride results in increased expression of IL1B protein] (PMID 18509044)
- N-(oxo-5,6-dihydrophenanthridin-2-yl)-N,N-dimethylacetamide hydrochloride promotes the reaction [[Oxygen deficiency co-treated with Blood Glucose deficiency] results in increased expression of IL1B protein] (PMID 16872633)
- N-(oxo-5,6-dihydrophenanthridin-2-yl)-N,N-dimethylacetamide hydrochloride inhibits the reaction [zinc chloride results in increased expression of IL3 protein] (PMID 18509044)
- N-(oxo-5,6-dihydrophenanthridin-2-yl)-N,N-dimethylacetamide hydrochloride inhibits the reaction [Poly I-C results in increased expression of IL33 protein] (PMID 25747661)
- N-(oxo-5,6-dihydrophenanthridin-2-yl)-N,N-dimethylacetamide hydrochloride inhibits the reaction [[Dietary Fats co-treated with Dietary Sucrose] results in increased expression of IL6 mRNA] (PMID 31273855)
- N-(oxo-5,6-dihydrophenanthridin-2-yl)-N,N-dimethylacetamide hydrochloride inhibits the reaction [Ethanol results in increased expression of and results in increased secretion of IL6 protein] (PMID 29317476)
- N-(oxo-5,6-dihydrophenanthridin-2-yl)-N,N-dimethylacetamide hydrochloride inhibits the reaction [Lipopolysaccharides results in increased expression of IL6 protein] (PMID 11818323)
- N-(oxo-5,6-dihydrophenanthridin-2-yl)-N,N-dimethylacetamide hydrochloride inhibits the reaction [[Oxygen deficiency co-treated with Blood Glucose deficiency] results in increased expression of IL6 mRNA] (PMID 16865091)
- N-(oxo-5,6-dihydrophenanthridin-2-yl)-N,N-dimethylacetamide hydrochloride promotes the reaction [[Oxygen deficiency co-treated with Blood Glucose deficiency] results in increased expression of IL6 protein] (PMID 16872633)
- N-(oxo-5,6-dihydrophenanthridin-2-yl)-N,N-dimethylacetamide hydrochloride promotes the reaction [Hydrogen Peroxide results in increased phosphorylation of INPP5F protein] (PMID 31494107)
- N-(oxo-5,6-dihydrophenanthridin-2-yl)-N,N-dimethylacetamide hydrochloride inhibits the reaction [Streptozocin results in decreased expression of INS1 protein] (PMID 11766996)
- N-(oxo-5,6-dihydrophenanthridin-2-yl)-N,N-dimethylacetamide hydrochloride inhibits the reaction [Dietary Fats results in decreased phosphorylation of INSR protein] (PMID 30165350)
- N-(oxo-5,6-dihydrophenanthridin-2-yl)-N,N-dimethylacetamide hydrochloride inhibits the reaction [Hydrogen Peroxide results in increased phosphorylation of IRF2BP2 protein] (PMID 31494107)
- N-(oxo-5,6-dihydrophenanthridin-2-yl)-N,N-dimethylacetamide hydrochloride inhibits the reaction [Streptozocin promotes the reaction [JUN protein binds to MMP9 promoter]] (PMID 28478229)
- [Hydrogen Peroxide co-treated with N-(oxo-5,6-dihydrophenanthridin-2-yl)-N,N-dimethylacetamide hydrochloride] results in increased phosphorylation of JUNB protein (PMID 31494107)
- N-(oxo-5,6-dihydrophenanthridin-2-yl)-N,N-dimethylacetamide hydrochloride promotes the reaction [Hydrogen Peroxide results in increased phosphorylation of KHSRP protein] (PMID 31494107)
- [Hydrogen Peroxide co-treated with N-(oxo-5,6-dihydrophenanthridin-2-yl)-N,N-dimethylacetamide hydrochloride] results in increased phosphorylation of KIF11 protein (PMID 31494107)
- [Hydrogen Peroxide co-treated with N-(oxo-5,6-dihydrophenanthridin-2-yl)-N,N-dimethylacetamide hydrochloride] results in increased phosphorylation of KIF15 protein (PMID 31494107)
- N-(oxo-5,6-dihydrophenanthridin-2-yl)-N,N-dimethylacetamide hydrochloride promotes the reaction [Hydrogen Peroxide results in increased phosphorylation of KIF23 protein] (PMID 31494107)
- [Hydrogen Peroxide co-treated with N-(oxo-5,6-dihydrophenanthridin-2-yl)-N,N-dimethylacetamide hydrochloride] results in increased phosphorylation of KNL1 protein (PMID 31494107)
- [Hydrogen Peroxide co-treated with N-(oxo-5,6-dihydrophenanthridin-2-yl)-N,N-dimethylacetamide hydrochloride] results in increased phosphorylation of LARP4 protein (PMID 31494107)
- [N-(oxo-5,6-dihydrophenanthridin-2-yl)-N,N-dimethylacetamide hydrochloride co-treated with [Oxygen deficiency co-treated with Blood Glucose deficiency]] results in increased expression of LCN2 mRNA (PMID 19640911)
- N-(oxo-5,6-dihydrophenanthridin-2-yl)-N,N-dimethylacetamide hydrochloride affects the reaction [LEPR protein affects the localization of NFKB1 protein] (PMID 17065336)
- [Hydrogen Peroxide co-treated with N-(oxo-5,6-dihydrophenanthridin-2-yl)-N,N-dimethylacetamide hydrochloride] results in increased phosphorylation of LIN54 protein (PMID 31494107)
- [Hydrogen Peroxide co-treated with N-(oxo-5,6-dihydrophenanthridin-2-yl)-N,N-dimethylacetamide hydrochloride] results in increased phosphorylation of LRRC47 protein (PMID 31494107)
- [Hydrogen Peroxide co-treated with N-(oxo-5,6-dihydrophenanthridin-2-yl)-N,N-dimethylacetamide hydrochloride] results in increased phosphorylation of LUC7L3 protein (PMID 31494107)
- [Ethanol co-treated with Dietary Fats co-treated with N-(oxo-5,6-dihydrophenanthridin-2-yl)-N,N-dimethylacetamide hydrochloride] results in decreased expression of LY6G mRNA (PMID 27984176)
- [Hydrogen Peroxide co-treated with N-(oxo-5,6-dihydrophenanthridin-2-yl)-N,N-dimethylacetamide hydrochloride] results in increased phosphorylation of MACF1 protein (PMID 31494107)
- [Hydrogen Peroxide co-treated with N-(oxo-5,6-dihydrophenanthridin-2-yl)-N,N-dimethylacetamide hydrochloride] results in increased phosphorylation of MAP1B protein (PMID 31494107)
- [Hydrogen Peroxide co-treated with N-(oxo-5,6-dihydrophenanthridin-2-yl)-N,N-dimethylacetamide hydrochloride] results in increased phosphorylation of MAP4 protein (PMID 31494107)
- [Hydrogen Peroxide co-treated with N-(oxo-5,6-dihydrophenanthridin-2-yl)-N,N-dimethylacetamide hydrochloride] results in increased phosphorylation of MAP6 protein (PMID 31494107)
- [Hydrogen Peroxide co-treated with N-(oxo-5,6-dihydrophenanthridin-2-yl)-N,N-dimethylacetamide hydrochloride] results in increased phosphorylation of MARCKS protein (PMID 31494107)
- [Hydrogen Peroxide co-treated with N-(oxo-5,6-dihydrophenanthridin-2-yl)-N,N-dimethylacetamide hydrochloride] results in increased phosphorylation of MAST4 protein (PMID 31494107)
- N-(oxo-5,6-dihydrophenanthridin-2-yl)-N,N-dimethylacetamide hydrochloride inhibits the reaction [[MBP protein co-treated with Freund's Adjuvant] results in increased expression of NOS2 mRNA] (PMID 15159442)
- N-(oxo-5,6-dihydrophenanthridin-2-yl)-N,N-dimethylacetamide hydrochloride inhibits the reaction [[MBP protein co-treated with Freund's Adjuvant] results in increased expression of TNF mRNA] (PMID 15159442)
- [Hydrogen Peroxide co-treated with N-(oxo-5,6-dihydrophenanthridin-2-yl)-N,N-dimethylacetamide hydrochloride] results in increased phosphorylation of MDC1 protein (PMID 31494107)
- N-(oxo-5,6-dihydrophenanthridin-2-yl)-N,N-dimethylacetamide hydrochloride promotes the reaction [Hydrogen Peroxide results in increased phosphorylation of MDC1 protein] (PMID 31494107)
- [N-(oxo-5,6-dihydrophenanthridin-2-yl)-N,N-dimethylacetamide hydrochloride co-treated with Dietary Fats] results in increased expression of MLXIP mRNA (PMID 30165350)
- N-(oxo-5,6-dihydrophenanthridin-2-yl)-N,N-dimethylacetamide hydrochloride inhibits the reaction [[Oxygen deficiency co-treated with Blood Glucose deficiency] results in increased expression of MMP9 protein] (PMID 18468597)
- N-(oxo-5,6-dihydrophenanthridin-2-yl)-N,N-dimethylacetamide hydrochloride inhibits the reaction [Streptozocin promotes the reaction [RELA protein binds to MMP9 promoter]] (PMID 28478229)
- N-(oxo-5,6-dihydrophenanthridin-2-yl)-N,N-dimethylacetamide hydrochloride inhibits the reaction [Streptozocin results in increased expression of MMP9 mRNA] (PMID 28478229)
- [Ethanol co-treated with Dietary Fats co-treated with N-(oxo-5,6-dihydrophenanthridin-2-yl)-N,N-dimethylacetamide hydrochloride] results in decreased expression of MPO protein (PMID 27984176)
- N-(oxo-5,6-dihydrophenanthridin-2-yl)-N,N-dimethylacetamide hydrochloride inhibits the reaction [Dextran Sulfate results in increased expression of MPO protein] (PMID 11766996)
- N-(oxo-5,6-dihydrophenanthridin-2-yl)-N,N-dimethylacetamide hydrochloride inhibits the reaction [Ethanol results in increased expression of MPO mRNA] (PMID 27984176)
- N-(oxo-5,6-dihydrophenanthridin-2-yl)-N,N-dimethylacetamide hydrochloride inhibits the reaction [Lipopolysaccharides results in increased activity of MPO protein] (PMID 11818323)
- [Hydrogen Peroxide co-treated with N-(oxo-5,6-dihydrophenanthridin-2-yl)-N,N-dimethylacetamide hydrochloride] results in increased phosphorylation of MPRIP protein (PMID 31494107)
- [Hydrogen Peroxide co-treated with N-(oxo-5,6-dihydrophenanthridin-2-yl)-N,N-dimethylacetamide hydrochloride] results in increased phosphorylation of MSN protein (PMID 31494107)
- [N-(oxo-5,6-dihydrophenanthridin-2-yl)-N,N-dimethylacetamide hydrochloride co-treated with [Oxygen deficiency co-treated with Blood Glucose deficiency]] results in increased expression of MT1 mRNA (PMID 19640911)
- [Hydrogen Peroxide co-treated with N-(oxo-5,6-dihydrophenanthridin-2-yl)-N,N-dimethylacetamide hydrochloride] results in increased phosphorylation of MXRA7 protein (PMID 31494107)
- [Hydrogen Peroxide co-treated with N-(oxo-5,6-dihydrophenanthridin-2-yl)-N,N-dimethylacetamide hydrochloride] results in increased phosphorylation of MYC protein (PMID 31494107)
- N-(oxo-5,6-dihydrophenanthridin-2-yl)-N,N-dimethylacetamide hydrochloride promotes the reaction [Hydrogen Peroxide results in increased phosphorylation of NASP protein] (PMID 31494107)
- N-(oxo-5,6-dihydrophenanthridin-2-yl)-N,N-dimethylacetamide hydrochloride promotes the reaction [Hydrogen Peroxide results in increased phosphorylation of NCAPH2 protein] (PMID 31494107)
- N-(oxo-5,6-dihydrophenanthridin-2-yl)-N,N-dimethylacetamide hydrochloride inhibits the reaction [Ethanol results in increased expression of NCF1 mRNA] (PMID 27984176)
- [Hydrogen Peroxide co-treated with N-(oxo-5,6-dihydrophenanthridin-2-yl)-N,N-dimethylacetamide hydrochloride] results in increased phosphorylation of NCKAP5L protein (PMID 31494107)
- N-(oxo-5,6-dihydrophenanthridin-2-yl)-N,N-dimethylacetamide hydrochloride inhibits the reaction [Hydrogen Peroxide results in increased phosphorylation of NEDD4 protein] (PMID 31494107)
- [Hydrogen Peroxide co-treated with N-(oxo-5,6-dihydrophenanthridin-2-yl)-N,N-dimethylacetamide hydrochloride] results in increased phosphorylation of NES protein (PMID 31494107)
- N-(oxo-5,6-dihydrophenanthridin-2-yl)-N,N-dimethylacetamide hydrochloride promotes the reaction [Hydrogen Peroxide results in increased phosphorylation of NES protein] (PMID 31494107)
- N-(oxo-5,6-dihydrophenanthridin-2-yl)-N,N-dimethylacetamide hydrochloride inhibits the reaction [Hydrogen Peroxide results in increased phosphorylation of NFIA protein] (PMID 31494107)
- [Hydrogen Peroxide co-treated with N-(oxo-5,6-dihydrophenanthridin-2-yl)-N,N-dimethylacetamide hydrochloride] results in increased phosphorylation of NFIL3 protein (PMID 31494107)
- N-(oxo-5,6-dihydrophenanthridin-2-yl)-N,N-dimethylacetamide hydrochloride inhibits the reaction [Carbon Tetrachloride results in increased degradation of NFKBIA protein] (PMID 27318789)
- N-(oxo-5,6-dihydrophenanthridin-2-yl)-N,N-dimethylacetamide hydrochloride inhibits the reaction [Glucose results in increased phosphorylation of NFKBIA protein] (PMID 17065336)
- [Hydrogen Peroxide co-treated with N-(oxo-5,6-dihydrophenanthridin-2-yl)-N,N-dimethylacetamide hydrochloride] results in increased phosphorylation of NOP2 protein (PMID 31494107)
- N-(oxo-5,6-dihydrophenanthridin-2-yl)-N,N-dimethylacetamide hydrochloride inhibits the reaction [Ethanol results in increased expression of NOS2 mRNA] (PMID 27984176)
- N-(oxo-5,6-dihydrophenanthridin-2-yl)-N,N-dimethylacetamide hydrochloride inhibits the reaction [Lipopolysaccharides results in increased expression of NOS2 protein] (PMID 24476502)
- NOS3 gene mutant form results in increased susceptibility to N-(oxo-5,6-dihydrophenanthridin-2-yl)-N,N-dimethylacetamide hydrochloride (PMID 22421449)
- N-(oxo-5,6-dihydrophenanthridin-2-yl)-N,N-dimethylacetamide hydrochloride inhibits the reaction [NOS3 gene mutant form results in decreased susceptibility to Methacholine Chloride] (PMID 22421449)
- [Hydrogen Peroxide co-treated with N-(oxo-5,6-dihydrophenanthridin-2-yl)-N,N-dimethylacetamide hydrochloride] results in increased phosphorylation of NUP93 protein (PMID 31494107)
- [N-(oxo-5,6-dihydrophenanthridin-2-yl)-N,N-dimethylacetamide hydrochloride co-treated with Cisplatin] results in increased expression of OPA1 protein alternative form (PMID 31133874)
- [Hydrogen Peroxide co-treated with N-(oxo-5,6-dihydrophenanthridin-2-yl)-N,N-dimethylacetamide hydrochloride] results in increased phosphorylation of OTUB1 protein (PMID 31494107)
- N-(oxo-5,6-dihydrophenanthridin-2-yl)-N,N-dimethylacetamide hydrochloride promotes the reaction [Hydrogen Peroxide results in increased phosphorylation of PABPN1 protein] (PMID 31494107)
- [Hydrogen Peroxide co-treated with N-(oxo-5,6-dihydrophenanthridin-2-yl)-N,N-dimethylacetamide hydrochloride] results in increased phosphorylation of PAK1 protein (PMID 31494107)
- [Hydrogen Peroxide co-treated with N-(oxo-5,6-dihydrophenanthridin-2-yl)-N,N-dimethylacetamide hydrochloride] results in increased phosphorylation of PAK2 protein (PMID 31494107)
- N-(oxo-5,6-dihydrophenanthridin-2-yl)-N,N-dimethylacetamide hydrochloride inhibits the reaction [[Ascorbic Acid co-treated with Dexamethasone co-treated with beta-glycerophosphoric acid] results in increased expression of PARP1 mRNA] (PMID 26492236)
- N-(oxo-5,6-dihydrophenanthridin-2-yl)-N,N-dimethylacetamide hydrochloride inhibits the reaction [Carbon Tetrachloride results in increased expression of PARP1 protein] (PMID 27318789)
- N-(oxo-5,6-dihydrophenanthridin-2-yl)-N,N-dimethylacetamide hydrochloride inhibits the reaction [Cisplatin results in increased activity of PARP1 protein] (PMID 25806124)
- N-(oxo-5,6-dihydrophenanthridin-2-yl)-N,N-dimethylacetamide hydrochloride inhibits the reaction [[Dietary Fats co-treated with Dietary Sucrose] results in increased expression of PARP1 protein] (PMID 31273855)
- N-(oxo-5,6-dihydrophenanthridin-2-yl)-N,N-dimethylacetamide hydrochloride inhibits the reaction [Dietary Fats results in increased activity of PARP1 protein] (PMID 30165350)
- N-(oxo-5,6-dihydrophenanthridin-2-yl)-N,N-dimethylacetamide hydrochloride inhibits the reaction [Ethanol results in increased activity of PARP1 protein] (PMID 27984176)
- N-(oxo-5,6-dihydrophenanthridin-2-yl)-N,N-dimethylacetamide hydrochloride inhibits the reaction [Oleic Acid results in increased activity of PARP1 protein] (PMID 30165350)
- N-(oxo-5,6-dihydrophenanthridin-2-yl)-N,N-dimethylacetamide hydrochloride inhibits the reaction [PARP1 protein results in increased ADP-ribosylation of and results in decreased activity of SP1 protein] (PMID 17961220)
- N-(oxo-5,6-dihydrophenanthridin-2-yl)-N,N-dimethylacetamide hydrochloride inhibits the reaction [PARP1 protein results in increased ADP-ribosylation of PARP1 protein] (PMID 17961220)
- N-(oxo-5,6-dihydrophenanthridin-2-yl)-N,N-dimethylacetamide hydrochloride inhibits the reaction [Streptozocin results in increased activity of PARP1 protein] (PMID 27288104)
- N-(oxo-5,6-dihydrophenanthridin-2-yl)-N,N-dimethylacetamide hydrochloride inhibits the reaction [zinc chloride results in increased activity of PARP1 protein] (PMID 18509044)
- [N-(oxo-5,6-dihydrophenanthridin-2-yl)-N,N-dimethylacetamide hydrochloride results in increased activity of SP1 protein] which results in increased expression of PARP1 mRNA (PMID 17961220)
- [Hydrogen Peroxide co-treated with N-(oxo-5,6-dihydrophenanthridin-2-yl)-N,N-dimethylacetamide hydrochloride] results in increased phosphorylation of PDHA1 protein (PMID 31494107)
- [Hydrogen Peroxide co-treated with N-(oxo-5,6-dihydrophenanthridin-2-yl)-N,N-dimethylacetamide hydrochloride] results in increased phosphorylation of PDXDC1 protein (PMID 31494107)
- [Hydrogen Peroxide co-treated with N-(oxo-5,6-dihydrophenanthridin-2-yl)-N,N-dimethylacetamide hydrochloride] results in increased phosphorylation of PHACTR4 protein (PMID 31494107)
- [Hydrogen Peroxide co-treated with N-(oxo-5,6-dihydrophenanthridin-2-yl)-N,N-dimethylacetamide hydrochloride] results in increased phosphorylation of PHF2 protein (PMID 31494107)
- [Hydrogen Peroxide co-treated with N-(oxo-5,6-dihydrophenanthridin-2-yl)-N,N-dimethylacetamide hydrochloride] results in increased phosphorylation of PLA2G4A protein (PMID 31494107)
- N-(oxo-5,6-dihydrophenanthridin-2-yl)-N,N-dimethylacetamide hydrochloride inhibits the reaction [Hydrogen Peroxide results in increased phosphorylation of PLEC protein] (PMID 31494107)
- [Hydrogen Peroxide co-treated with N-(oxo-5,6-dihydrophenanthridin-2-yl)-N,N-dimethylacetamide hydrochloride] results in increased phosphorylation of PNISR protein (PMID 31494107)
- [Hydrogen Peroxide co-treated with N-(oxo-5,6-dihydrophenanthridin-2-yl)-N,N-dimethylacetamide hydrochloride] results in increased phosphorylation of POLA2 protein (PMID 31494107)
- [Dietary Fats co-treated with N-(oxo-5,6-dihydrophenanthridin-2-yl)-N,N-dimethylacetamide hydrochloride] results in decreased expression of PPARA mRNA (PMID 27984176)
- N-(oxo-5,6-dihydrophenanthridin-2-yl)-N,N-dimethylacetamide hydrochloride inhibits the reaction [[Dietary Fats co-treated with Dietary Sucrose] results in decreased expression of PPARA mRNA] (PMID 31273855)
- N-(oxo-5,6-dihydrophenanthridin-2-yl)-N,N-dimethylacetamide hydrochloride inhibits the reaction [[Dietary Fats co-treated with Dietary Sucrose] results in decreased expression of PPARA protein] (PMID 31273855)
- [Hydrogen Peroxide co-treated with N-(oxo-5,6-dihydrophenanthridin-2-yl)-N,N-dimethylacetamide hydrochloride] results in increased phosphorylation of PPFIBP1 protein (PMID 31494107)
- [Hydrogen Peroxide co-treated with N-(oxo-5,6-dihydrophenanthridin-2-yl)-N,N-dimethylacetamide hydrochloride] results in increased phosphorylation of PPP1R10 protein (PMID 31494107)
- [Hydrogen Peroxide co-treated with N-(oxo-5,6-dihydrophenanthridin-2-yl)-N,N-dimethylacetamide hydrochloride] results in increased phosphorylation of PPP1R12A protein (PMID 31494107)
- [Hydrogen Peroxide co-treated with N-(oxo-5,6-dihydrophenanthridin-2-yl)-N,N-dimethylacetamide hydrochloride] results in increased phosphorylation of PPP1R18 protein (PMID 31494107)
- [Hydrogen Peroxide co-treated with N-(oxo-5,6-dihydrophenanthridin-2-yl)-N,N-dimethylacetamide hydrochloride] results in increased phosphorylation of PPP3CA protein (PMID 31494107)
- N-(oxo-5,6-dihydrophenanthridin-2-yl)-N,N-dimethylacetamide hydrochloride promotes the reaction [Hydrogen Peroxide results in increased phosphorylation of PPP4R2 protein] (PMID 31494107)
- N-(oxo-5,6-dihydrophenanthridin-2-yl)-N,N-dimethylacetamide hydrochloride inhibits the reaction [PRPH2 gene mutant form results in decreased expression of RHO protein] (PMID 28723922)
